3-[(4R)-4-hydroxycyclohexa-1,5-dien-1-yl]-2-oxopropanoate (cpd34610) in ModelSEED biochemistry

formula C9H9O4, charge -1, mass 181.168; SMILES O=C([O-])C(=O)CC1=CC[C@@H](O)C=C1; InChIKey HDHFXEPVMQZSFA-ZETCQYMHSA-M

MetaCyc CPD-17510; ChEBI 84354

Formed in:
- H+ + Prephenate => CO2 + 3-[(4R)-4-hydroxycyclohexa-1,5-dien-1-yl]-2-oxopropanoate (rxn41907, EC 4.1.1.100)
Consumed in:
- 3-[(4R)-4-hydroxycyclohexa-1,5-dien-1-yl]-2-oxopropanoate <=> 3-[(1E,4R)-4-hydroxycyclohex-2-en-1-ylidene]-2-oxopropanoate (rxn43772)